# KCNAB1
Organism: Homo sapiens
Protein name: Voltage-gated potassium channel subunit beta-1

Receptors in cell-cell communication lists:
1. ENG (Endoglin): listed by Cellinker (via LIANA)